Reaction: (2S)-2-hydroxy-3,4-dioxopentyl phosphate (MNXM101151) + G6799-MONOMER (MNXM521729) = CPLX0-7750 (MNXM507162)
Not balanced or not checked.
Compounds:
- (2S)-2-hydroxy-3,4-dioxopentyl phosphate (MNXM101151; chebi:71677), C5H7O7P, charge -2, SMILES CC(=O)C(=O)[C@@H](O)COP(=O)([O-])[O-]
- G6799-MONOMER (MNXM521729; seedM:cpd29273)
- CPLX0-7750 (MNXM507162; seedM:cpd29153)

The same reaction in each source database:
- ModelSEED: 4-hydroxy-2,3-pentanedione-5-phosphate + G6799-MONOMER = CPLX0-7750

Names: RXN0-5470.c

Source identifiers: ModelSEED rxn28728
MetaNetX MNXR178469
